MNXR142815: Dolichyl-phosphate-mannose-glycolipid alpha-mannosyltransferase (liver)

Reaction: Dolichol phosphate, human liver homolog + (alpha-D-Mannosyl)6-beta-D-mannosyl-diacetylchitobiosyldiphosphodolichol, human liver homolog = Dolichyl phosphate D-mannose, human liver homolog + (alpha-D-Mannosyl)5-beta-D-mannosyl-diacetylchitobiosyldiphosphodolichol, human liver homolog
Not balanced or not checked.
Compounds:
- Dolichol phosphate, human liver homolog (MNXM145597; biggM:dolp__L)
- (alpha-D-Mannosyl)6-beta-D-mannosyl-diacetylchitobiosyldiphosphodolichol, human liver homolog (MNXM147648; biggM:m6mpdol__L)
- Dolichyl phosphate D-mannose, human liver homolog (MNXM145684; biggM:dolmanp__L)
- (alpha-D-Mannosyl)5-beta-D-mannosyl-diacetylchitobiosyldiphosphodolichol, human liver homolog (MNXM147647; biggM:m5mpdol__L)

The same reaction in each source database:
- BiGG DOLPMT2_Ler (Dolichyl-phosphate-mannose-glycolipid alpha-mannosyltransferase (liver)): H+ + 0.1 Dolichol phosphate, human liver homolog + 0.1 (alpha-D-Mannosyl)6-beta-D-mannosyl-diacetylchitobiosyldiphosphodolichol, human liver homolog = 0.1 Dolichyl phosphate D-mannose, human liver homolog + 0.1 (alpha-D-Mannosyl)5-beta-D-mannosyl-diacetylchitobiosyldiphosphodolichol, human liver homolog
